Isogloboside iGb3Cer

SwissLipids class SLM:000758319.
Synonyms: alpha-D-Gal-(1->3)-beta-D-Gal-(1->4)-beta-D-Glc-(1<->1')-Cer
Parent class: Isogloboside
Formula: C22H37NO18R2
SMILES: [C@H]([C@@H](*)O)(NC(=O)*)CO[C@@H]1O[C@@H]([C@@H](O[C@H]2[C@@H]([C@@H](O[C@@H]3[C@@H]([C@H]([C@@H](O)[C@H](O3)CO)O)O)[C@H]([C@@H](CO)O2)O)O)[C@@H]([C@H]1O)O)CO
ChEBI: CHEBI:140817
Subclasses: Isogloboside iGb3Cer (d18:1(4E)); Isogloboside iGb3Cer (d18:0); Isogloboside iGb3Cer (t18:0)